benzyloxycarbonyl-leucyl-glutamyl-histidyl-aspartic acid fluoromethyl ketone
organism not stated, Comparative Toxicogenomics Database, MeSH C403754

Benzyloxycarbonyl-leucyl-glutamyl-histidyl-aspartic acid fluoromethyl ketone results in decreased activity of protein:
- CASP9 (PMID 10604926)

Interactions in context:
- [benzyloxycarbonyl-leucyl-glutamyl-histidyl-aspartic acid fluoromethyl ketone results in decreased activity of CASP9 protein] inhibits the reaction [methyl jasmonate metabolite results in increased susceptibility to TNFSF10 protein] (PMID 22079975)

Effects on cell and tissue processes:
- benzyloxycarbonyl-leucyl-glutamyl-histidyl-aspartic acid fluoromethyl ketone inhibits the reaction [alvocidib results in increased apoptotic process], in B-Lymphocytes, Cell Line, Tumor (PMID 12688354)
- benzyloxycarbonyl-leucyl-glutamyl-histidyl-aspartic acid fluoromethyl ketone inhibits the reaction [seocalcitol results in increased apoptotic process], in B-Lymphocytes, Tumor Cells, Cultured (PMID 12446453)
